MNXR168907: reaction in the MetaNetX namespace

Reaction: reduced [NADPH--hemoprotein reductase] (MNXM1090405) + vitamin D2 (MNXM730751) + O2 (MNXM735438) = oxidized [NADPH--hemoprotein reductase] (MNXM1090406) + 25-hydroxyvitamin D2 (MNXM734758) + H2O (WATER)
Not balanced or not checked.
Compounds:
- reduced [NADPH--hemoprotein reductase] (MNXM1090405; rheaG:11964)
- vitamin D2 (MNXM730751; chebi:28934), C28H44O, charge 0, SMILES C=C1CC[C@H](O)C/C1=C/C=C1\CCC[C@]2(C)[C@@H]([C@H](C)/C=C/[C@H](C)C(C)C)CC[C@@H]12
- O2 (MNXM735438; chebi:15379), O2, charge 0, SMILES O=O
- oxidized [NADPH--hemoprotein reductase] (MNXM1090406; rheaG:11965)
- 25-hydroxyvitamin D2 (MNXM734758; chebi:86319), C28H44O2, charge 0, SMILES C=C1CC[C@H](O)C/C1=C/C=C1\CCC[C@]2(C)[C@@H]([C@H](C)/C=C/[C@H](C)C(C)(C)O)CC[C@@H]12
- H2O (WATER; mnx:WATER), H2O, charge 0, SMILES [H]O[H]

The same reaction in each source database:
- Rhea 46580: vitamin D2 + reduced [NADPH--hemoprotein reductase] + O2 = 25-hydroxyvitamin D2 + oxidized [NADPH--hemoprotein reductase] + H2O + H(+)
